Automatic matches of the figure's words to Homo sapiens gene names (unchecked): KRAS, HRAS, NRAS, RBM14, KANK2, CACYBP, TP53INP1, TSACC, MAP2K7, MAP2K1, MAP2K2, EPHB2, MAPK1, MAPK3, TNF, TNFRSF1A, S1PR3

Caption: Schematic representation of the sphingolipid metabolic pathway and its role in cellular signaling transduction in mammalian cells. This schematic incorporates icons from Servier Medical Art (“Emptycell-3d-1”, “mitochondrium-6”, “7helix-receptor-membrane”, “mitochondrium-3”; CC-BY 3.0 Unported https://creativecommons.org/licenses/by/3.0/) and from Helicase 11 (“Simple_receptor_2”, “Simple_receptor_4”; CC-BY SA 4.0 https://creativecommons.org/licenses/by-sa/4.0/). All icons were adapted with modifications
Paper: Sphingolipid metabolism and hematologic disorders: current understanding and future directions. Zheshu Kuang, et al. Front Physiol. 2026 May 29;17(NA). PMC13259770, F2
Pathway figure: Sphingolipid metabolic pathway and its role in cellular signaling transduction in mammalian cells
